(R)-3-hydroxy-cis-palm-9-eoyl-[acyl-carrier protein] (cpd15369) in ModelSEED biochemistry

formula C27H49N2O9PRS, charge -1, mass 609.0

BiGG 3hcpalm9eACP

Formed in:
- NADPH + H+ + 3-oxo-cis-palm-9-eoyl-[acyl-carrier protein] <=> NADP + (R)-3-hydroxy-cis-palm-9-eoyl-[acyl-carrier protein] (rxn07991, EC 1.1.1.100)
Consumed in:
- (R)-3-hydroxy-cis-palm-9-eoyl-[acyl-carrier protein] <=> H2O + trans-3-cis-9-palmitoleoyl-[acyl-carrier protein] (rxn07978, EC 4.2.1.61)